Odorant family 6
Organism: Homo sapiens
Source: GPCRdb, subfamily

Members (30):
OR6A2, OR6B1, OR6B2, OR6B3, OR6C1, OR6C2, OR6C3, OR6C4, OR6C6, OR6C65, OR6C68, OR6C70, OR6C74, OR6C75, OR6C76, OR6F1, OR6J1, OR6K2, OR6K3, OR6K6, OR6M1, OR6N1, OR6N2, OR6P1, OR6Q1, OR6S1, OR6T1, OR6V1, OR6X1, OR6Y1